A drug

[Properties]
Formula: C21H20ClNO5. HCl
Exact mass: 437.0797
Mol weight: 438.30

[Efficacy]
Antineoplastic, Cyclin-dependent kinase (CDK) inhibitor

[Targets]
CDK1
CDK2
CDK4
CDK6
CDK7

[Class]
Antineoplastic
DG03138  CDK inhibitor

The drug described above: Alvocidib hydrochloride (USAN)
KEGG drug D02880

[Classification]
Drug groups > Antineoplastic > DG03138  CDK inhibitor > DG02041  Alvocidib
Target-based classification of drugs > Protein kinases > Serine/threonine kinases > CMGC group > CDK1
Target-based classification of drugs > Protein kinases > Serine/threonine kinases > CMGC group > CDK2
Target-based classification of drugs > Protein kinases > Serine/threonine kinases > CMGC group > CDK4
Target-based classification of drugs > Protein kinases > Serine/threonine kinases > CMGC group > CDK6
Target-based classification of drugs > Protein kinases > Serine/threonine kinases > CMGC group > CDK7

[Comment]
Chemical structure group: DG02041

[Cross-references]
CAS: 131740-09-5
PubChem: 17397037
ChEBI: 90998
LigandBox: D02880
